Class: enzyme

Members:
1. pre-mRNA processing factor kinase PRP4K: PRP4K (pre-mRNA processing factor kinase PRP4K)

Target family: PRP4 subfamily